MARCHIVE_3H_PNP-P-WT-P_UP
Arabidopsis thaliana, PlantGSEA

Up-regulated by pnp1-1 -P vs WT -P in three hours (Table S3 PubmedID:19710229)

Collection: Literature

Genes (331):
RLP1, AT3G03270, FT, AT1G65560, GPX3, AT5G26731, AT5G63690, AOX1C, AT5G39730, TIM17-1, HIPP20, COBL2, ILR1, PDF1.4, CYP81D1, AT3G14060, AT1G68300, AT1G25275, NAI1, PFA-DSP1, OFP1, AT2G19970, AT1G03030, CIPK23, EXT4,
GSTU8, AT1G19600, AT2G21640, LTP2, AT4G33150, PYK10, TOC120, KTI1, AT1G65690, SWEET1, STP7, AT2G37750, NAC019, AHP2, AT5G26270, AT1G17960, AT3G52390, IPK2BETA, GRXC1, KAT3, AT1G62660, AT5G09570, ROT3, AT3G19100, AT4G16260,
AT3G19660, AT1G60740, LPR1, CXE18, ERD2, Tic20-IV, BCAT-2, AT5G04910, KING1, AT5G53920, AT1G24090, AAP3, DPL1, UKL2, AT1G27300, AT5G18840, UPI, AT1G65500, GSTF3, STR16, AT5G01970, AT4G37530, AT2G21180, PRXCB, AT3G44970,
AHL1, WRKY60, TRM6, AT2G43540, NHO1, AT5G57785, GTR2, ANAC087, ASP2, ACC2, AT2G01540, ADT4, TRA2, AT5G26280, CYP705A19, NF-YA8, NF-YB8, HRS1, HSF4, AT3G15720, NAC1, AT4G23680, ABS2, OSM34, AT3G57360,
AT5G44820, AT5G11410, CAN, AT1G33790, TT5, RDR1, AT1G53030, MES7, MT1C, c-NAD-MDH2, UCC2, GSTF6, AT5G16450, NF-YA3, BGAL4, AT5G53240, AT3G14700, AT3G14360, SEP3, AT1G43910, Rap2.6L, PHT1;2, AT1G28580, ADS1, WRKY57,
AT2G18600, JAL34, C4H, AT5G15120, AT1G15790, EARLI1, ABCG29, ANNAT2, TGA1, MES5, GMI1, NIP5;1, SMZ, AT1G67760, PYD1, AT1G05710, GDH2, AT5G65750, UMAMIT29, AT3G21770, CRF6, MVP1, IBR3, AT1G12400, JAL31,
AT4G22960, AT2G22660, JRG21, MYB13, CRY3, NIP1;2, AT3G28500, AT3G51000, AT1G62480, CYCD4;1, AT1G26930, AT1G52100, ADF5, AT4G12010, NAI2, AT1G54010, CYP707A4, AAE13, HIS1-3, AT1G30160, AT5G40690, GLYI4, AT2G25590, AT5G60460, WRKY75,
AT5G59960, ACX1, AT1G72070, AT4G22470, AT3G59930, HCC2, AT1G13410, AT5G17650, AT1G23120, AT3G49210, AT3G24000, AT1G66760, ABCG37, AT2G43780, AZI1, LigB, G6PD4, AT5G60250, MSRB7, AT4G12490, AT5G25770, NIT3, AT3G43270, AT3G18510, HY5,
SIAR1, AT3G47590, KT1, DIN11, AT1G26690, NAC047, AT4G12130, ARPN, AT5G44380, CuAO1, ADC2, AT5G39520, NF-YA2, AT1G33265, NAC13, AT2G38870, AT2G37130, MPL1, EBP, AT3G30460, WRKY26, GLYI7, JAL22, AT5G18200, ORP4C,
AT1G05340, AT1G62290, WRKY47, MEB1, AT3G13910, 4CL5, WRKY45, AT4G27590, GATA2, EXPA20, CYP704A2, ATL15, UMAMIT20, NSP3, PARP2, WRKY23, SRG1, WNK4, SECA2, PANB2, AT3G47840, AT1G18270, CHX17, PR4, G6PD6,
ICDH, AT4G16750, GOX3, UKL3, AT2G29995, PPDK, SCPL7, AT1G35190, RGLG3, SKIP1, AT2G16790, AT3G21600, 4CL2, AT4G01700, VSR7, AT5G04750, AT4G12500, AT2G35820, scpl35, AT5G64120, AT3G18250, OASA2, AT2G47680, AT2G04050, AT1G09740,
PFK2, AT1G54120, AT3G57600, PTR3, AT2G32280, AT1G59960, LOL2, GRP5, AT4G15260, PRR2, UMAMIT33, AT1G22900, NAC103, AT3G22850, NAC016, NUDX13, AT1G32260, AT5G38780, AT4G19380, NAC6, LOX1, AT1G28260, AT1G14120, SBT4.12, SS2,
AT5G50760, BAP1, AT1G78780, DTX1, DI21, AT5G11460, AT2G30550, TH8, NDB4, GH3.17, AT3G20370, TRM28, AT3G61090, JAL33, AT5G58375, AO1, GAD, AT5G23850, AT3G10190, TI1, HCHIB, ARI15, AT3G27220, PGIP1, AT3G62270,
AT1G11270, ALDH2B7, OMTF3, GORK, UPB1, PNC2
